Pathway figure: Drosophila melanogaster: A Model System to Study Distinct Genetic Programs in Myoblast Fusion
Paper: Drosophila melanogaster: A Model System to Study Distinct Genetic Programs in Myoblast Fusion. Pratiti Rout, et al. Cells. 2022 Feb;11(3):321. PMC8834112, F4
Text mining of the figure suggests these Homo sapiens genes: ARF1, PI3, CRK, PAK3, PAK1

Caption: Intracellular signaling and actin polymerization during myoblast fusion. After the establishment of the Duf–Sns adhesive interaction, intracellular proteins are recruited myoblast-type specifically to the myoblast membrane. In response to WAVE activation in founder cells, the Arp2/3 nucleates a thin sheath of F-actin at the site of cell–cell contact. Additionally, the Rho1–Rok–MyoII pathway becomes activated in founder cells. In fusion-competent myoblasts, the activation of WAVE and WASp promotes Arp2/3-depemdent F-actin polymerization, which results in the formation of an F-actin-enriched focus.
